FRMD6-AS1 (Homo sapiens): relations recorded in Comparative Toxicogenomics Database

FRMD6-AS1 is affected by Lactic Acid [PMID 30851411]; valproic acid [PMID 23179753, 25979313, 28001369].